# LAT
Organism: Homo sapiens

Complexes listed under this subunit:
- PLC-gamma-2-LAT complex: LAT, PLCG2 [CORUM, Compleat; PMID 10469124]
- PLC-gamma-2-Syk-LAT-FcR-gamma complex: LAT, FCGR1A, PLCG2, SYK [CORUM, Compleat; PMID 10469124]